# HBV HBx to ERK signaling pathway
KEGG network element N00545, Homo sapiens
Type: Pathogen

Definition:
X -> ERK -> AP1 => MMP9

Steps:
1. X activates ERK (MAPK1, MAPK3).
2. ERK activates AP1 (FOS, JUN).
3. AP1 induces expression of MMP9.

Perturbants:
- K21854 (X)  X; HBV protein X

Genes:
- MAPK1; mitogen-activated protein kinase 1 (GeneID 5594)
- MAPK3; mitogen-activated protein kinase 3 (GeneID 5595)
- FOS; Fos proto-oncogene, AP-1 transcription factor subunit (GeneID 2353)
- JUN; Jun proto-oncogene, AP-1 transcription factor subunit (GeneID 3725)
- MMP9; matrix metallopeptidase 9 (GeneID 4318)

Network maps:
- Hepatocellular carcinoma (nt06263)
- Hepatitis B virus (HBV) (nt06162)

Pathways:
- Hepatitis B (hsa05161)

Diseases:
- Hepatocellular carcinoma (H00048)

References:
- Chung TW et al. Hepatitis B viral HBx induces matrix metalloproteinase-9 gene expression through activation of ERK and PI-3K/AKT pathways: involvement of invasive potential. FASEB J 18:1123-5 (2004) doi:10.1096/fj.03-1429fje
- Panteva M et al. Hepatitis viruses and the MAPK pathway: is this a survival strategy? Virus Res 92:131-40 (2003) doi:10.1016/S0168-1702(02)00356-8
- Zhang X et al. Effects of hepatitis B virus X protein on the development of liver cancer. J Lab Clin Med 147:58-66 (2006) doi:10.1016/j.lab.2005.10.003
